One subsystem of Koduru2022 - Lactococcus lactis subsp. lactis IL1403 (BioModels MODEL2210190010), a genome-scale metabolic model of Lactococcus lactis: 48 reactions and 51 genes.

- H + Nicotinamide adenine dinucleotide reduced + Phenylacetaldehyde <=> NAD+ + Phenylethyl_alcohol in the cytoplasm. aryl alcohol dehydrogenase (EC 1.1.1.90), encoded by COBRAProtein5 [L55758].
- ADPribose + H2O => AMP + 2 H + alpha D Ribose 5 phosphate in the cytoplasm. ADPribose diphosphatase (EC 3.6.1.13), encoded by COBRAProtein41 [L133761] or COBRAProtein42 [L145850].
- alpha D Ribose 5 phosphate + Uracil => H2O + Pseudouridine 5 phosphate in the cytoplasm. pseudouridylate synthase (EC 4.2.1.70), encoded by COBRAProtein454 [L0331] or COBRAProtein453 [L0328] or COBRAProtein457 [L167555] or COBRAProtein459 [L25787] or COBRAProtein456 [L164789] or COBRAProtein455 [L107724] or COBRAProtein458 [L189881].
- D_Glyceraldehyde + H + Nicotinamide adenine dinucleotide reduced <=> Glycerol + NAD+ in the cytoplasm. alcohol dehydrogenase glycerol (EC 1.1.1.1), encoded by COBRAProtein68 [L190278].
- L Asparaginyl tRNA Asn + H2O => L_Asparagine + 2 H + tRNA Asp in the cytoplasm. Asparaginyl-tRNA hydrolase (EC 3.1.1.29), encoded by COBRAProtein93 [L0365].
- Coproporphyrinogen_III + 2 H + O2 => 2 CO2 + 2 H2O + Protoporphyrinogen_IX in the cytoplasm. coproporphyrinogen oxidase (EC 1.3.3.3), encoded by COBRAProtein133 [L0193].
- D-Alanine + ATP + poly(ribitol phosphate) <=> O-D-alanyl-poly(ribitol phosphate) + AMP + Diphosphate in the cytoplasm. D-Alanine:poly(ribitol phosphate) ligase (AMP-forming) (EC 6.1.1.13), encoded by COBRAProtein141 [L91510] and COBRAProtein140 [L90005].
- 2 Dehydro 3 deoxy D gluconate 6 phosphate => Glyceraldehyde 3 phosphate + Pyruvate in the cytoplasm. 2 dehydro 3 deoxy phosphogluconate aldolase (EC 4.1.2.14), encoded by COBRAProtein204 [L0022].
- H + Nicotinamide adenine dinucleotide phosphate reduced + L_Ornithine + Pyruvate <=> N5 L 1 carboxyethyl L ornithine + H2O + NADP+ in the cytoplasm. N5 carboxyethyl ornithine synthase (EC 1.5.1.24), encoded by COBRAProtein112 [L64332].
- CO2 + H2O <=> H + Bicarbonate in the cytoplasm. carbonate dehydratase HCO3 equilibration reaction (EC 4.2.1.1), no gene assigned.
- H2O + 1D-myo-Inositol 1-phosphate => myo_Inositol + Phosphate in the cytoplasm. myo inositol 1 phosphatase (EC 3.1.3.25), encoded by COBRAProtein357 [L133367].
- D_Mannonate => 2 Dehydro 3 deoxy D gluconate + H2O in the cytoplasm. D mannonate hydrolyase (EC 4.2.1.8), encoded by COBRAProtein360 [L0020].
- Ammonium <=> H + Ammonia in the cytoplasm. nh4 Dissociation, no gene assigned.
- H + Nicotinamide adenine dinucleotide reduced + O2 => Hydrogen_peroxide + NAD+ in the cytoplasm. NADH oxidase H2O2 forming (EC 1.6.3.3), encoded by COBRAProtein376 [L194050] or COBRAProtein377 [L196579].
- 2 Ferrocytochrome_c + Hydrogen_peroxide + 2 H <=> 2 Ferricytochrome_c + 2 H2O in the cytoplasm. ferrocytochrome-c:hydrogen-peroxide oxidoreductase (EC 1.11.1.5), encoded by COBRAProtein118 [L101699].
- Hydrogen_peroxide + H + Nicotinamide adenine dinucleotide reduced => 2 H2O + NAD+ in the cytoplasm. NADH peroxidase (EC 1.11.1.1), encoded by COBRAProtein377 [L196579].
- Acetyl_CoA + Glufosinate <=> Coenzyme_A + N-acetylphosphinothricin in the cytoplasm. acetyl-CoA:phosphinothricin N-acetyltransferase (EC 2.3.1.183), encoded by COBRAProtein382 [L19745].
- H2O + Diphosphate => H + 2 Phosphate in the cytoplasm. inorganic diphosphatase (EC 3.6.1.1), encoded by COBRAProtein434 [L62663].
- 2 H + 2 Superoxide anion => Hydrogen_peroxide + O2 in the cytoplasm. superoxide dismutase (EC 1.15.1.1), encoded by COBRAProtein491 [L12227].
- Acetyl_CoA + Spermidine => N1_Acetylspermidine + Coenzyme_A + H in the cytoplasm. Spermidine acetyltransferase (EC 2.3.1.57), encoded by COBRAProtein492 [L56232].
- Acetyl_CoA + Spermidine => N8_Acetylspermidine + Coenzyme_A + H in the cytoplasm. Spermidine acetyltransferase N8 (EC 2.3.1.57), encoded by COBRAProtein492 [L56232].
- H + Nicotinamide adenine dinucleotide phosphate reduced + Oxidized_thioredoxin => NADP+ + Reduced_thioredoxin in the cytoplasm. thioredoxin reductase NADPH (EC 1.8.1.9), encoded by COBRAProtein510 [L0196] or COBRAProtein509 [L00196].
- L_Cysteine + [2Fe-1S] desulfurated iron-sulfur cluster => L_Alanine + [2Fe-2S] iron-sulfur cluster in the cytoplasm. cysteine desulfurase (EC 2.8.1.7), encoded by COBRAProtein556 [L122222] or COBRAProtein555 [L111126] or COBRAProtein550 [L32195].
- H2O + Isochorismate => 2,3-Dihydro-2,3-dihydroxybenzoate + Pyruvate in the cytoplasm. isochorismatase (EC 3.3.2.1), encoded by COBRAProtein560 [L8730].
- 4-Coumarate + H => 4-vinyl p-coumaric acid + CO2 in the cytoplasm. p-coumaric acid decarboxylase (EC 4.1.1.-), encoded by COBRAProtein423 [L193734].
- MPT synthase small subunit MoaD + ATP + L_Cysteine + H2O => MPT synthase sulfurylated small subunit (MoaD-SH) + AMP + Diphosphate + L_Serine in the cytoplasm. cysteine desulfurase, encoded by (COBRAProtein557 [L183112] and COBRAProtein556 [L122222]) or (COBRAProtein570 [L112263] and COBRAProtein555 [L111126]).
- 3 Phospho D glyceroyl phosphate + H2O => 3 Phospho D glycerate + H + Phosphate in the cytoplasm. acylphosphatase (EC 3.6.1.7), encoded by COBRAProtein546 [L196178].
- Choline + NAD+ <=> Betaine aldehyde + H + Nicotinamide adenine dinucleotide reduced in the cytoplasm. Choline dehydrogenase (EC 1.1.99.1), encoded by COBRAProtein5 [L55758] or COBRAProtein7 [L13145].
- 4 Fe2 + 4 H + O2 => 4 Fe3 + 2 H2O in the cytoplasm. ferroxidase (EC 1.16.3.1), encoded by COBRAProtein592 [L85575].
- 2 Oxidized ferredoxin + H + Nicotinamide adenine dinucleotide phosphate reduced <=> 2 Reduced ferredoxin + NADP+ in the cytoplasm. Ferredoxin reductase (NADPH) (EC 1.8.1.2), encoded by COBRAProtein509 [L00196].
- D-Galactarate => 5-Dehydro-4-deoxy-D-glucarate + H2O in the cytoplasm. galactarate hydro lyase 5 dehydro 4 deoxy D glucarate forming (EC 4.2.1.42), encoded by COBRAProtein499 [L199221].
- H + Hydroxypyruvate <=> CO2 + Glycolaldehyde in the cytoplasm. hydroxypyruvate carboxy lyase glycolaldehyde forming (EC 4.1.1.40), encoded by COBRAProtein131 [L178933].
- 2 H + 2 Nicotinamide adenine dinucleotide reduced + O2 => 2 H2O + 2 NAD+ in the cytoplasm. NADH oxidase (H2O forming) (EC 1.6.3.3), encoded by COBRAProtein377 [L196579].
- 2-Phosphoglycolate + H2O => Glycolate + Phosphate in the cytoplasm. phosphoglycolate phosphatase (EC 3.1.3.18), encoded by COBRAProtein605 [L156445].
- ATP + alpha D Ribose 1 phosphate <=> ADP + H + D-Ribose 1,5-bisphosphate in the cytoplasm. ATP D ribose 5 phosphate 1 phosphotransferase (EC 2.7.4.23), encoded by COBRAProtein200 [L184871].
- 2 ATP + Cobyrinate + 2 L_Glutamine + 2 H2O <=> 2 ADP + Cob(II)yrinate a,c diamide + 2 L_Glutamate + 2 H + 2 Phosphate in the cytoplasm. cobyrinate L glutamine amido ligase ADP forming, encoded by COBRAProtein609 [L93420].
- 2-Dehydro-3-deoxy-D-galactonate + ATP => 2-Dehydro-3-deoxy-D-galactonate 6-phosphate + ADP + H in the cytoplasm. 2-dehydro-3-deoxygluconokinase (EC 2.7.1.178, 2.7.1.58), encoded by COBRAProtein197 [L86157] or COBRAProtein610 [L0021].
- 2-Dehydro-3-deoxy-D-galactonate 6-phosphate => Glyceraldehyde 3 phosphate + Pyruvate in the cytoplasm. 2 dehydro 3 deoxy phosphogluconate aldolase, encoded by COBRAProtein204 [L0022].
- 2(dash) 3(dash) Cyclic UMP + H2O <=> 3(dash)-UMP + H in the cytoplasm. 2',3'-Cyclic UMP 3'-nucleotidohydrolase, encoded by COBRAProtein613 [L150593].
- 2(dash) 3(dash) Cyclic CMP + H2O <=> 3(dash)-CMP + H in the cytoplasm. 2',3'-Cyclic CMP 3'-nucleotidohydrolase, encoded by COBRAProtein613 [L150593].
- 2(dash) 3(dash) Cyclic AMP + H2O <=> 3(dash)-AMP + H in the cytoplasm. 2',3'-Cyclic AMP 3'-nucleotidohydrolase, encoded by COBRAProtein613 [L150593].
- 2(dash) 3(dash) Cyclic GMP + H2O <=> 3(dash)-GMP + H in the cytoplasm. 2',3'-Cyclic GMP 3'-nucleotidohydrolase, encoded by COBRAProtein613 [L150593].
- ATP + (R)-Glycerate => 3 Phospho D glycerate + ADP + H in the cytoplasm. glycerate kinase (EC 2.7.1.31), encoded by COBRAProtein635 [L79277].
- H2O + Leucylleucine <=> 2 L_Leucine in the cytoplasm. hydrolysis of Leucylleucine in the small intestine for cellular uptake (EC 3.4.13), encoded by COBRAProtein639 [L130687].
- 2 2-Nitropropane + O2 => 2 Acetone + 2 H + 2 Nitrite in the cytoplasm. 2-nitropropane dioxygenase (EC 1.13.11.32, 1.13.12.16), encoded by COBRAProtein628 [L28502].
- glycp + UDPglucose <=> gglycp + H + UDP in the cytoplasm. UDPglucose:poly(glycerol-phosphate) alpha-D-glucosyltransferase, encoded by COBRAProtein646 [L76469].
- H + Pyridoxine phosphate + Selenocysteine => L_Alanine + Pyridoxal phosphate + Selenide in the cytoplasm. Selenocysteine reductase (EC 4.4.1.16), encoded by COBRAProtein550 [L32195].
- O Acetyl L serine + Selenide => Acetate + Selenocysteine in the cytoplasm. O3 acetyl L serine thiosulfate 2 amino 2 carboxyethyltransferase reducing L cysteine forming, encoded by COBRAProtein147 [L0088].

Subsystem: Not in pathways